SEED subsystem: Pyruvate:ferredoxin oxidoreductase

Functional roles, each with the reactions it catalyses.

Pyruvate-flavodoxin oxidoreductase (EC 1.2.7.-)
  CO2 + Acetyl-CoA + H+ + Reducedferredoxin <=> CoA + Pyruvate + Oxidizedferredoxin (rxn05938)
Pyruvate:ferredoxin oxidoreductase, alpha subunit (EC 1.2.7.1)
  CO2 + Acetyl-CoA + H+ + Reducedferredoxin <=> CoA + Pyruvate + Oxidizedferredoxin (rxn05938)
Pyruvate:ferredoxin oxidoreductase, beta subunit (EC 1.2.7.1)
  CO2 + Acetyl-CoA + H+ + Reducedferredoxin <=> CoA + Pyruvate + Oxidizedferredoxin (rxn05938)
Pyruvate:ferredoxin oxidoreductase, delta subunit (EC 1.2.7.1)
  CO2 + Acetyl-CoA + H+ + Reducedferredoxin <=> CoA + Pyruvate + Oxidizedferredoxin (rxn05938)
Pyruvate:ferredoxin oxidoreductase, gamma subunit (EC 1.2.7.1)
  CO2 + Acetyl-CoA + H+ + Reducedferredoxin <=> CoA + Pyruvate + Oxidizedferredoxin (rxn05938)
Pyruvate:ferredoxin oxidoreductase, porE subunit (EC 1.2.7.1)
  CO2 + Acetyl-CoA + H+ + Reducedferredoxin <=> CoA + Pyruvate + Oxidizedferredoxin (rxn05938)
Pyruvate:ferredoxin oxidoreductase, porF subunit (EC 1.2.7.1)
  CO2 + Acetyl-CoA + H+ + Reducedferredoxin <=> CoA + Pyruvate + Oxidizedferredoxin (rxn05938)

Class: Carbohydrates > Central carbohydrate metabolism